Pathway figure: Putative TCR signal pathway
Paper: Deep sequencing-based transcriptome profiling analysis of bacteria-challenged Lateolabrax japonicus reveals insight into the immune-relevant genes in marine fish. Li-xin Xiang, et al. BMC Genomics. 2010;11:472-472. PMC3091668, F5
Possible Homo sapiens genes, matched automatically to the figure's text: CD28, CTLA4, FYN, ZAP70, CSK, LCK, GRB2, ITK, RAF1, CDC42, BCL10, MALT1, IK, SRF, ELK1, ATF2, LAT, CD4

Caption: Putative TCR signal pathway. Putative TCR signal pathway of L. japonicus was constructed based on knowledge of TCR signalling in mammalian species. However, most interactions require experimental confirmation.
